PdxQ regulon
Arthrobacter sp. FB24, RegPrecise 3

Biological process: Pyridoxine/pyridoxal homeostasis; Metabolite transport
Effector: Pyridoxal-5-phosphate
Regulator family: GntR/MocR
Regulator locus tag: Arth_2457
Regulog: PdxQ - Micrococcineae
Regulator type: Transcription factor
Size: 3 genes in 2 operons
Method: comparative genomics reconstruction; positions are relative to the first gene's start codon

Regulated operons:
Operon pdxQ
  Site: AGCGCTACTAT-(15)-ACGATAGCAGT at -19 (score 9.1)
  pdxQ (Arth_2457): Transcriptional regulator, GntR/MocR family
Operon PF00892-pdxO2
  Site: ACTGCTATCGT-(15)-ATAGTAGCGCT at -55 (score 9.1)
  PF00892 (Arth_2456): Permease of the drug/metabolite transporter (DMT) superfamily
  pdxO2 (Arth_2455): Pyridoxamine 5'-phosphate oxidase-related, FMN-binding
